2,3-dimethylphenol
Pediculus humanus corporis, Comparative Toxicogenomics Database, MeSH C054067

2,3-dimethylphenol results in increased activity of protein:
- PHUM_PHUM225140 (PMID 26494014)

Interactions in context:
- PHUM_PHUM213810 protein promotes the reaction [2,3-dimethylphenol results in increased activity of PHUM_PHUM225140 protein] (PMID 26494014)

Effects on cell and tissue processes:
- 2,3-dimethylphenol results in increased positive regulation of chemorepellent activity (PMID 26494014)
